Data on one enzyme class from the literature (BRENDA) (part 19 of 19)
Reaction: a D-amino acid + H2O + O2 = a 2-oxo carboxylate + NH3 + H2O2

KM (mM):
- 0.76 D-methionine; Trigonopsis variabilis [Szwajcer 1985]
- 10 D-phenylalanine; Trigonopsis variabilis [Szwajcer 1985]
- 13 cephalosporin C; Trigonopsis variabilis [Szwajcer 1985]
- 76 D-alanine; Trigonopsis variabilis [Szwajcer 1985]

Enzyme: EC 1.4.3.3: D-amino-acid oxidase.
Names used:
- DAO; Cyprinus carpio, Anadara broughtonii, Mizuhopecten yessoensis, Meretrix lusoria, Todarodes pacificus, Octopus vulgaris, Turbo cornutus, Mytilus galloprovincialis, Penaeus japonicus, Procambarus clarkii, Tresus keenae, Trigonopsis variabilis, Homo sapiens, Gallus gallus, Rattus norvegicus, Rhodotorula toruloides, Danio rerio, Mus musculus, Sus scrofa, Caenorhabditis elegans, Xenopus laevis, Rubrobacter xylanophilus [Sarower 2003a, Sarower 2004, Slavica 2005, Dib 2007, Kawazoe 2006, Tanaka 2007, Hashimoto 2007, Corvin 2007a, Kawazoe 2007a, Nidetzky 2007, Sparey 2008, Nahalka 2008, Wang 2008b, Kawazoe 2007b, Chen 2007, Kuan 2008, Iwana 2008, Yoshikawa 2008, Corvin 2007b, Konno 2009, Dib 2008, Labrie 2009a, Ono 2009, Zhao 2009a, Abou El-Magd 2009]
- DAO; further papers [Tojo 2009, Verrall 2009, Wirgenes 2009, Labrie 2009b, Katane 2010a, Abad 2011, Katane 2010b, Konno 2010, Chung 2010, Abad 2010, Mitchell 2010, Miyoshi 2012, Soma 2013, Takahashi 2014, Sasabe 2014, Chang 2013, Yoshimoto 2014, Sasabe 2016, Trimmer 2017]
- DAO1; Trigonopsis variabilis, Rhodotorula toruloides [Slavica 2005, Rosini 2017]
- DaoE; uncultured bacterium [Ou 2015]
- hDAAO; Homo sapiens [Molla 2006]
- LH99; Trigonopsis variabilis [Slavica 2005]
- PEG-DAO; Sus scrofa [Fang 2008]
- pkDAAO; Sus scrofa [Bakke 2004]
- RgDAAO; Rhodotorula toruloides [Tishkov 2005, Boselli 2004, Betancor 2003, Piubelli 2002, Pollegioni 2002]
- TvDAAO; Trigonopsis variabilis [Betancor 2003]
- TvDAO; Trigonopsis variabilis [Dib 2007, Dib 2006, Trampitsch 2005]

References:
[Szwajcer 1985] Szwajcer, E.; Mosbach, K. Isolation and partial characterization of a D-amino acid oxidase active against cephalosporin. c from the yeast Trigonopsis variabilis (1985), Biotechnol. Lett., 7, 1-7.
[Bakke 2004] Bakke, M.; Kajiyama, N. Improvement in thermal stability and substrate binding of pig kidney D-amino acid oxidase by chemical modification (2004), Appl. Biochem. Biotechnol., 112, 123-131.
[Sarower 2003a] Sarower, M.G.; Okada, S.; Abe, H. Molecular characterization of D-amino acid oxidase from common carp Cyprinus carpio and its induction with exogenous free D-alanine (2003), Arch. Biochem. Biophys., 420, 121-129.
[Tishkov 2005] Tishkov, V.I.; Khoronenkova, S.V. D-Amino acid oxidase: structure, catalytic mechanism, and practical application (2005), Biochemistry, 70, 40-54.
[Boselli 2004] Boselli, A.; Piubelli, L.; Molla, G.; Sacchi, S.; Pilone, M.S.; Ghisla, S.; Pollegioni, L. On the mechanism of Rhodotorula gracilis D-amino acid oxidase: role of the active site serine 335 (2004), Biochim. Biophys. Acta, 1702, 19-32.
[Betancor 2003] Betancor, L.; Hidalgo, A.; Fernandez-Lorente, G.; Mateo, C.; Rodriguez, V.; Fuentes, M.; Lopez-Gallego, F.; Fernandez-Lafuente, R.; Guisan, J.M. Use of physicochemical tools to determine the choice of optimal enzyme: stabilization of D-amino acid oxidase (2003), Biotechnol. Prog., 19, 784-788.
[Piubelli 2002] Piubelli, L.; Caldinelli, L.; Molla, G.; Pilone, M.S.; Pollegioni, L. Conversion of the dimeric D-amino acid oxidase from Rhodotorula gracilis to a monomeric form. A rational mutagenesis approach (2002), FEBS Lett., 526, 43-48.
[Pollegioni 2002] Pollegioni, L.; Diederichs, K.; Molla, G.; Umhau, S.; Welte, W.; Ghisla, S.; Pilone, M.S. Yeast D-amino acid oxidase: structural basis of its catalytic properties (2002), J. Mol. Biol., 324, 535-546.
[Sarower 2004] Sarower, M.G.; Matsui, T.; Abe, H. Distribution and substrate specificity of D-amino acid and D-aspartate oxidases in marine invertebrates (2004), Science Asia, 30, 335-340.
[Slavica 2005] Slavica, A.; Dib, I.; Nidetzky, B. Single-site oxidation, cysteine 108 to cysteine sulfinic acid, in D-amino acid oxidase from Trigonopsis variabilis and its structural and functional consequences (2005), Appl. Environ. Microbiol., 71, 8061-8068.
[Dib 2007] Dib, I.; Stanzer, D.; Nidetzky, B. Trigonopsis variabilis D-amino aacid oxidase: control of protein quality and opportunities for biocatalysis through production in Escherichia coli (2007), Appl. Environ. Microbiol., 73, 331-333.
[Dib 2006] Dib, I.; Slavica, A.; Riethorst, W.; Nidetzky, B. Thermal inactivation of D-amino acid oxidase from Trigonopsis variabilis occurs via three parallel paths of irreversible denaturation (2006), Biotechnol. Bioeng., 94, 645-654.
[Molla 2006] Molla, G.; Sacchi, S.; Bernasconi, M.; Pilone, M.S.; Fukui, K.; Polegioni, L. Characterization of human D-amino acid oxidase (2006), FEBS Lett., 580, 2358-2364.
[Trampitsch 2005] Trampitsch, C.; Slavica, A.; Riethorst, W.; Nidetzky, B. Reaction of Trigonopsis variabilis D-amino acid oxidase with 2,6-dichloroindophenol: kinetic characterization and development of an oxygen-independent assay of the enzyme activity (2005), J. Mol. Catal. B, 32, 271-278.
[Kawazoe 2006] Kawazoe, T.; Tsuge, H.; Pilone, M.S.; Fukui, K. Crystal structure of human D-amino acid oxidase: context-dependent variability of the backbone conformation of the VAAGL hydrophobic stretch located at the si-face of the flavin ring (2006), Protein Sci., 15, 2708-2717.
[Tanaka 2007] Tanaka, H.; Yamamoto, A.; Ishida, T.; Horiike, K. Simultaneous measurement of D-serine dehydratase and d-amino acid oxidase activities by the detection of 2-oxo-acid formation with reverse-phase high-performance liquid chromatography (2007), Anal. Biochem., 362, 83-88.
[Hashimoto 2007] Hashimoto, A.; Yoshikawa, M.; Andoh, H.; Yano, H.; Matsumoto, H.; Kawaguchi, M.; Oka, T.; Kobayashi, H. Effects of MK-801 on the expression of serine racemase and D-amino acid oxidase mRNAs and on the D-serine levels in rat brain (2007), Eur. J. Pharmacol., 555, 17-22.
[Corvin 2007a] Corvin, A.; McGhee, K.A.; Murphy, K.; Donohoe, G.; Nangle, J.M.; Schwaiger, S.; Kenny, N.; Clarke, S.; Meagher, D.; Quinn, J.; Scully, P.; Baldwin, P.; Browne, D.; Walsh, C.; Waddington, J.L.; Morris, D.W.; Gill, M. Evidence for association and epistasis at the DAOA/G30 and D-amino acid oxidase loci in an Irish schizophrenia sample (2007), Am. J. Med. Genet. B Neuropsychiatr. Genet., 144B, 949-953.
[Kawazoe 2007a] Kawazoe, T.; Tsuge, H.; Imagawa, T.; Aki, K.; Kuramitsu, S.; Fukui, K. Structural basis of D-DOPA oxidation by D-amino acid oxidase: altersodiumtive pathway for dopamine biosynthesis (2007), Biochem. Biophys. Res. Commun., 355, 385-391.
[Nidetzky 2007] Nidetzky, B. Stability and stabilization of D-amino acid oxidase from the yeast Trigonopsis variabilis (2007), Biochem. Soc. Trans., 35, 1588-1592.
[Sparey 2008] Sparey, T.; Abeywickrema, P.; Almond, S.; Brandon, N.; Byrne, N.; Campbell, A.; Hutson, P.H.; Jacobson, M.; Jones, B.; Munshi, S.; Pascarella, D.; Pike, A.; Prasad, G.S.; Sachs, N.; Sakatis, M.; Sardana, V.; Venkatraman, S.; Young, M.B. The discovery of fused pyrrole carboxylic acids as novel, potent D-amino acid oxidase (DAO) inhibitors (2008), Bioorg. Med. Chem. Lett., 18, 3386-3391.
[Nahalka 2008] Nahalka, J.; Dib, I.; Nidetzky, B. Encapsulation of Trigonopsis variabilis D-amino acid oxidase and fast comparison of the operational stabilities of free and immobilized preparations of the enzyme (2008), Biotechnol. Bioeng., 99, 251-260.
[Wang 2008b] Wang, S.J.; Yu, C.Y.; Kuan, I.C. Stabilization of native and double D-amino acid oxidases from Rhodosporidium toruloides and Trigonopsis variabilis by immobilization on streptavidin-coated magnetic beads (2008), Biotechnol. Lett., 30, 1973-1981.
[Kawazoe 2007b] Kawazoe, T.; Park, H.K.; Iwana, S.; Tsuge, H.; Fukui, K. Human D-amino acid oxidase: an update and review (2007), Chem. Rec., 7, 305-315.
[Chen 2007] Chen, Y.; Chen, W.; Wang, Y.; Huang, M.; Chern, M. Spatiotemporal expression of zebrafish D-amino acid oxidase during early embryogenesis (2007), Fish Physiol. Biochem., 33, 73-80.
[Fang 2008] Fang, J.; Deng, D.; Nakamura, H.; Akuta, T.; Qin, H.; Iyer, A.K.; Greish, K.; Maeda, H. Oxystress inducing antitumor therapeutics via tumor-targeted delivery of PEG-conjugated D-amino acid oxidase (2008), Int. J. Cancer, 122, 1135-1144.
[Kuan 2008] Kuan, I.; Liao, R.; Hsieh, H.; Chen, K.; Yu, C. Properties of Rhodotorula gracilis D-amino acid oxidase immobilized on magnetic beads through His-tag (2008), J. Biosci. Bioeng., 105, 110-115.
[Iwana 2008] Iwana, S.; Kawazoe, T.; Park, H.K.; Tsuchiya, K.; Ono, K.; Yorita, K.; Sakai, T.; Kusumi, T.; Fukui, K. Chlorpromazine oligomer is a potentially active substance that inhibits human D-amino acid oxidase, product of a susceptibility gene for schizophrenia (2008), J. Enzyme Inhib. Med. Chem., 23, 901-911.
[Yoshikawa 2008] Yoshikawa, M.; Shinomiya, T.; Takayasu, N.; Tsukamoto, H.; Kawaguchi, M.; Kobayashi, H.; Oka, T.; Hashimoto, A. Long-term treatment with morphine increases the D-serine content in the rat brain by regulating the mRNA and protein expressions of serine racemase and D-amino acid oxidase (2008), J. Pharmacol. Sci., 107, 270-276.
[Corvin 2007b] Corvin, A.; Donohoe, G.; McGhee, K.; Murphy, K.; Kenny, N.; Schwaiger, S.; Nangle, J.M.; Morris, D.; Gill, M. D-amino acid oxidase (DAO) genotype and mood symptomatology in schizophrenia (2007), Neurosci. Lett., 426, 97-100.
[Konno 2009] Konno, R.; Okamura, T.; Kasai, N.; Summer, K.H.; Niwa, A. Mutant rat strain lacking D-amino-acid oxidase (2009), Amino Acids, 37, 367-375.
[Dib 2008] Dib, I.; Nidetzky, B. The stabilizing effects of immobilization in D-amino acid oxidase from Trigonopsis variabilis (2008), BMC Biotechnol., 8, 72.
[Labrie 2009a] Labrie, V.; Wang, W.; Barger, S.W.; Baker, G.B.; Roder, J.C.; Genes Brain Behav. 9, 11-25 (2009) Genetic loss of D-amino acid oxidase activity reverses schizophrenia-like phenotypes in mice
[Ono 2009] Ono, K.; Shishido, Y.; Park, H.K.; Kawazoe, T.; Iwana, S.; Chung, S.P.; Abou El-Magd, R.M.; Yorita, K.; Okano, M.; Watanabe, T.; Sano, N.; Bando, Y.; Arima, K.; Sakai, T.; Fukui, K. Potential pathophysiological role of D-amino acid oxidase in schizophrenia: immunohistochemical and in situ hybridization study of the expression in human and rat brain (2009), J. Neural Transm., 116, 1335-1347.
[Zhao 2009a] Zhao, W.J.; Gao, Z.Y.; Wei, H.; Nie, H.Z.; Zhao, Q.; Zhou, X.J.; Wang, Y.X. Spinal D-amino acid oxidase contributes to neuropathic pain in rats (2009), J. Pharmacol. Exp. Ther., 332, 248-254.
[Abou El-Magd 2009] Abou El-Magd, R.; Park, H.; Kawazoe, T.; Iwana, S.; Ono, K.; Chung, S.; Miyano, M.; Yorita, K.; Sakai, T.; Fukui, K.; J. Psychopharmacol. (Oxford) 2009, 1-13 (2009) The effect of risperidone on D-amino acid oxidase activity as a hypothesis for a novel mechanism of action in the treatment of schizophrenia
[Tojo 2009] Tojo, Y.; Hamase, K.; Konno, R.; Koyanagi, S.; Ohdo, S.; Zaitsu, K. Simple and rapid genotyping of D-amino acid oxidase gene recognizing a crucial variant in the ddY strain using microchip electrophoresis (2009), J. Sep. Sci., 32, 430-436.
[Verrall 2009] Verrall, L.; Burnet, P.W.; Betts, J.F.; Harrison, P.J. The neurobiology of D-amino acid oxidase and its involvement in schizophrenia (2009), Mol. Psychiatry, 15, 122-137.
[Wirgenes 2009] Wirgenes, K.V.; Djurovic, S.; Agartz, I.; Jonsson, E.G.; Werge, T.; Melle, I.; Andreassen, O.A. Dysbindin and D-amino-acid-oxidase gene polymorphisms associated with positive and negative symptoms in schizophrenia (2009), Neuropsychobiology, 60, 31-36.
[Labrie 2009b] Labrie, V.; Clapcote, S.J.; Roder, J.C.; Pharmacol. Biochem. Behav. 91, 610-620 (2009) Mutant mice with reduced NMDA-NR1 glycine affinity or lack of D-amino acid oxidase function exhibit altered anxiety-like behaviors
[Katane 2010a] Katane, M.; Saitoh, Y.; Hanai, T.; Sekine, M.; Furuchi, T.; Koyama, N.; Nakagome, I.; Tomoda, H.; Hirono, S.; Homma, H. Thiolactomycin inhibits D-aspartate oxidase: a novel approach to probing the active site environment (2010), Biochimie, 92, 1371-1378.
[Abad 2011] Abad, S.; Nahalka, J.; Winkler, M.; Bergler, G.; Speight, R.; Glieder, A.; Nidetzky, B. High-level expression of Rhodotorula gracilis D: -amino acid oxidase in Pichia pastoris (2011), Biotechnol. Lett., 33, 557-563.
[Katane 2010b] Katane, M.; Saitoh, Y.; Seida, Y.; Sekine, M.; Furuchi, T.; Homma, H.; Chem. Biodivers. 7, 1424-1434 (2010) Comparative characterization of three D-aspartate oxidases and one D-amino acid oxidase from Caenorhabditis elegans
[Konno 2010] Konno, R.; Hamase, K.; Maruyama, R.; Zaitsu, K. Mutant mice and rats lacking D-amino acid oxidase (2010), Chem. Biodivers., 7, 1450-1458.
[Chung 2010] Chung, S.P.; Sogabe, K.; Park, H.K.; Song, Y.; Ono, K.; Abou El-Magd, R.M.; Shishido, Y.; Yorita, K.; Sakai, T.; Fukui, K. Potential cytotoxic effect of hydroxypyruvate produced from D-serine by astroglial D-amino acid oxidase (2010), J. Biochem., 148, 743-753.
[Abad 2010] Abad, S.; Nahalka, J.; Bergler, G.; Arnold, S.A.; Speight, R.; Fotheringham, I.; Nidetzky, B.; Glieder, A. Stepwise engineering of a Pichia pastoris D-amino acid oxidase whole cell catalyst (2010), Microb. Cell Fact., 9, 24.
[Mitchell 2010] Mitchell, J.; Paul, P.; Chen, H.J.; Morris, A.; Payling, M.; Falchi, M.; Habgood, J.; Panoutsou, S.; Winkler, S.; Tisato, V.; Hajitou, A.; Smith, B.; Vance, C.; Shaw, C.; Mazarakis, N.D.; de Belleroche, J. Familial amyotrophic lateral sclerosis is associated with a mutation in D-amino acid oxidase (2010), Proc. Natl. Acad. Sci. USA, 107, 7556-7561.
[Miyoshi 2012] Miyoshi, Y.; Konno, R.; Sasabe, J.; Ueno, K.; Tojo, Y.; Mita, M.; Aiso, S.; Hamase, K. Alteration of intrinsic amounts of D-serine in the mice lacking serine racemase and D-amino acid oxidase (2012), Amino Acids, 43, 1919-1931.
[Soma 2013] Soma, H.; Furuya, R.; Kaneko, R.; Tsukamoto, A.; Sirasu, K.; Tanigawa, M.; Nagata, Y. D-Amino acid oxidase and presence of D-proline in Xenopus laevis (2013), Comp. Biochem. Physiol. B, 166, 165-171.
[Ou 2015] Ou, Q.; Liu, Y.; Deng, J.; Chen, G.; Yang, Y.; Shen, P.; Wu, B.; Jiang, C. A novel D-amino acid oxidase from a contaminated agricultural soil metagenome and its characterization (2015), Antonie van Leeuwenhoek, 107, 1615-1623 .
[Takahashi 2014] Takahashi, S.; Furukawara, M.; Omae, K.; Tadokoro, N.; Saito, Y.; Abe, K.; Kera, Y. A highly stable d-amino acid oxidase of the thermophilic bacterium Rubrobacter xylanophilus (2014), Appl. Environ. Microbiol., 80, 7219-7229 .
[Sasabe 2014] Sasabe, J.; Suzuki, M.; Imanishi, N.; Aiso, S. Activity of D-amino acid oxidase is widespread in the human central nervous system (2014), Front. Synaptic Neurosci., 6, 14 .
[Chang 2013] Chang, S.L.; Hsieh, C.H.; Chen, Y.J.; Wang, C.M.; Shih, C.S.; Huang, P.W.; Mir, A.; Lane, H.Y.; Tsai, G.E.; Chang, H.T. The C-terminal region of G72 increases D-amino acid oxidase activity (2013), Int. J. Mol. Sci., 15, 29-43 .
[Yoshimoto 2014] Yoshimoto, M.; Okamoto, M.; Ujihashi, K.; Okita, T.; Langmuir 30, 6180-6186 (2014) Selective oxidation of D-amino acids catalyzed by oligolamellar liposomes intercalated with D-amino acid oxidase
[Sasabe 2016] Sasabe, J.; Miyoshi, Y.; Rakoff-Nahoum, S.; Zhang, T.; Mita, M.; Davis, B.M.; Hamase, K.; Waldor, M.K. Interplay between microbial D-amino acids and host D-amino acid oxidase modifies murine mucosal defence and gut microbiota (2016), Nat. Microbiol., 1, 16125 .
[Trimmer 2017] Trimmer, E.E.; Wanninayake, U.S.; Fitzpatrick, P.F. Mechanistic studies of an amine oxidase derived from D-amino acid oxidase (2017), Biochemistry, 56, 2024-2030 .
[Rosini 2017] Rosini, E.; Caldinelli, L.; Piubelli, L. Assays of D-amino acid oxidase activity (2017), Front. Mol. Biosci., 4, 102 .